Text mining of the figure suggests these Homo sapiens genes: TGFA, EGF, EGFR, MTOR

Caption: Potential targets for inhibition within the EGFR signaling pathway. Multiple points along the EGFR signaling pathway, indicated with arrows, are currently being evaluated as therapeutic targets in the treatment of NSCLC. Inhibition of EGFR activation can occur by targeting EGFR itself and/or its downstream mediators. Small molecule TKIs and other agents are shown associated with their respective targets. Figure adapted with permission from []
Paper: Epidermal growth factor receptor inhibition in lung cancer: the evolving role of individualized therapy. Adi F. Gazdar. Cancer Metastasis Rev. ;29(1):37-48. PMC3387977, F3
Pathway figure: Targets for inhibition within the EGFR signaling pathway
